An enzyme

[Reaction]
  (1) (+)-cis,cis-nepetalactol + NAD+ = (+)-cis,cis-nepetalactone + NADH + H+
  (2) (+)-cis,trans-nepetalactol + NAD+ = (+)-cis,trans-nepetalactone + NADH + H+

[Reactions in KEGG]
  (+)-cis,cis-Nepetalactol + NAD+ <=> (+)-cis,cis-Nepetalactone + NADH + H+ (R12483)
  cis-trans-Nepetalactol + NAD+ <=> Nepetalactone cis-trans-form + NADH + H+ (R12484)

[Substrates]
  (+)-cis,cis-nepetalactol; NAD+; (+)-cis,trans-nepetalactol

[Products]
  (+)-cis,cis-nepetalactone; NADH; H+; (+)-cis,trans-nepetalactone

The enzyme described above: nepetalactol dehydrogenase
EC 1.1.1.419
Class: Oxidoreductases > Acting on the CH-OH group of donors > With NAD+ or NADP+ as acceptor
Systematic name: nepetalactol:NAD+ 1-oxidoreductase
Also called: NEPS1 (gene name)

[Comment]
  The enzyme, characterized from the plant Nepeta mussinii, binds an NAD+ cofactor. It also catalyses the activity of EC 5.5.1.34, (+)-cis,trans-nepetalactol synthase.

[Orthologs]
  nepetalactol dehydrogenase / (+)-cis,trans-nepetalactol synthase (NEPS1, K23990)

[History]
  EC 1.1.1.419 created 2019

[References]
  Lichman BR et al. Uncoupled activation and cyclization in catmint reductive terpenoid biosynthesis. Nat Chem Biol 15:71-79 (2019) PMID:30531909
  Lichman BR et al. Biocatalytic Strategies towards [4+2] Cycloadditions. Chemistry 25:6864-6877 (2019) PMID:30664302
